Agtpbp1 (MGI:MGI:2159437)
GO-CAM causal activity model. Organism: Mus musculus.

Annotated activities:
- Agtpbp1 acts causally upstream of or within protein deglutamylation (occurs in hippocampal neuron; input tubulin complex) [genetic interaction: PMID 30420556]
- Agtpbp1 acts causally upstream of or within protein deglutamylation (input PR:000050232; output PR:000050233) [mutant phenotype: PMID 29593216]
- Agtpbp1 acts causally upstream of or within positive regulation of ubiquitin-dependent protein catabolic process (input PR:000050232; output PR:000050233) [mutant phenotype: PMID 29593216]
- Agtpbp1 acts causally upstream of or within obsolete neurotransmitter metabolic process (occurs in telencephalon) [mutant phenotype: PMID 8100981]
- Agtpbp1 acts causally upstream of or within cerebellar Purkinje cell differentiation (occurs in cerebellum; results in acquisition of features of Purkinje cell) [mutant phenotype: PMID 10630211]
- Agtpbp1 acts causally upstream of or within cerebellum development (results in development of cerebellum) [mutant phenotype: PMID 7891151]
- Agtpbp1 acts causally upstream of or within cerebellar Purkinje cell differentiation [mutant phenotype: PMID 30420556]
- Agtpbp1 acts causally upstream of or within adult walking behavior [mutant phenotype: PMID 16952463]
- Agtpbp1 acts causally upstream of or within neuromuscular process [genetic interaction: PMID 10630211]
- Agtpbp1 acts causally upstream of or within retina development in camera-type eye [mutant phenotype: PMID 24791901]
- Agtpbp1 acts causally upstream of or within obsolete neurotransmitter metabolic process (occurs in cerebellum) [mutant phenotype: PMID 8100981]
- Agtpbp1 acts causally upstream of or within anterograde axonal transport of mitochondrion (occurs in hippocampal neuron) [genetic interaction: PMID 30420556]
- Agtpbp1 acts causally upstream of or within negative regulation of cell population proliferation [mutant phenotype: PMID 29593216]
- Agtpbp1 acts causally upstream of or within central nervous system neuron development (occurs in pyramidal neuron; occurs in cerebral cortex) [genetic interaction: PMID 30420556]
- Agtpbp1 acts causally upstream of or within cerebellar Purkinje cell layer development [mutant phenotype: PMID 21052544]
- Agtpbp1 acts causally upstream of or within axonal transport (occurs in cerebral cortex) [genetic interaction: PMID 30420556]
- Agtpbp1 acts causally upstream of or within retrograde axonal transport of mitochondrion (occurs in hippocampal neuron) [genetic interaction: PMID 30420556]
- Agtpbp1 acts causally upstream of or within protein deglutamylation (occurs in cerebral cortex; input tubulin complex) [genetic interaction: PMID 30420556]
- Agtpbp1 acts causally upstream of or within protein deglutamylation (occurs in cerebellum Purkinje cell layer; input tubulin complex) [mutant phenotype: PMID 30420556]
Other statements:
- Agtpbp1 (located in cytoplasm) [direct assay: PMID 11083920]
- Agtpbp1 (located in nucleus) [direct assay: PMID 11083920]